# Zur regulon

Organism: Ralstonia pickettii 12J
Source: RegPrecise 3
Regulator type: Transcription factor
Size: 8 genes in 4 operons
Method: comparative genomics reconstruction; positions are relative to the first gene's start codon

Regulated operons:
Operon Rpic_0521-omr
  Site: AATTCGCAACTTAGTTGCATTGG at -31 (score 5.7)
  Rpic_0521: hypothetical transmembrane protein
  omr (Rpic_0522): predicted zinc-related TonB-dependent outer membrane transporter
Operon tonB-exbB-exbD
  Site: TTGTCGCAACACTGTTGCAGTTG at -223 (score 5.9)
  tonB (Rpic_2116): Component of outer membrane metal uptake system, TonB family
  exbB (Rpic_2117): Component of outer membrane metal uptake system, ExbB family
  exbD (Rpic_2118): Component of outer membrane metal uptake system, ExbD family
Operon zur-yciC
  Site: CAATTGCAACTCAATTGCAGCAA at -50 (score 5.2)
  zur (Rpic_3702): Zinc uptake regulator, Fur family
  yciC (Rpic_3703): Putative zinc chaperone, COG0523 family
Operon zip
  Site: TTCTTGCAACTCTGTTGCGTTTA at -48 (score 6)
  zip (Rpic_2432): Zinc transporter, ZIP family

Biological process: Zinc homeostasis
Effector: Zinc ion, (Zn2+)
Regulator family: FUR
Regulator locus tag: Rpic_3702
Regulog: Zur - Ralstonia
